EC 2.1.1.46: isoflavone 4'-O-methyltransferase

Reaction catalysed:
- a 4'-hydroxyisoflavone + S-adenosyl-L-methionine = a 4'-methoxyisoflavone + S-adenosyl-L-homocysteine + H(+)
Comments:
- The enzyme catalyzes the methylation of daidzein and genistein.
- It does not methylate naringenin, apigenin, luteolin or kaempferol.
Class: Transferases (EC 2.-.-.-) > Transferring one-carbon groups (EC 2.1.-.-) > Methyltransferases (EC 2.1.1.-)
Rhea reactions: a 4'-hydroxyisoflavone + S-adenosyl-L-methionine = a 4'-methoxyisoflavone + S-adenosyl-L-homocysteine + H(+) (RHEA:31739)

Swiss-Prot proteins (4 in 4 organisms):
- Glycyrrhiza echinata (Licorice): HI4'OMT (Q84KK6)
- Lotus japonicus (Lotus corniculatus var. japonicus): HI4'OMT (Q84KK4)
- Medicago truncatula (Barrel medic) (Medicago tribuloides): HI4'OMT (Q29U70)
- Pisum sativum (Garden pea) (Lathyrus oleraceus): HMM1 (O24305)
